KLRD1 (killer cell lectin-like receptor subfamily D, member 1)
Signalling relations curated in SPIKE. Organism: Homo sapiens.

Interacts with: HLA-B (IP) [PMID 16189514]; HLA-G (IP) [PMID 16189514]; HLA-E (IP) [PMID 16189514]